Text mining of the figure suggests these Homo sapiens genes: BNIP3, SOD2, MAOB
Text mining of the figure suggests these Mus musculus genes: Hif1a, am, Bnip3, Sod2, Maob, H20, Maoa

Caption: Schematic illustration of the interplay between hypoxia, HIFs, and mtROS. Under hypoxic conditions, stabilization of HIFs alters mitochondrial metabolism and enhances oxidative stress from multiple sources. In addition to electron transport chain (ETC) complexes I and III, mitochondrial stress is generated during fatty acid oxidation, lipids, and ketone body metabolism, and through non-ETC mitochondrial enzymes, including α-ketoglutarate dehydrogenase, pyruvate dehydrogenase, glycerol-3-phosphate dehydrogenase, electron transfer flavoprotein (ETF), and ETF–ubiquinone oxidoreductase. Other cellular oxidant systems, such as xanthine oxidase (XO), NADPH oxidases (NOXs), uncoupled nitric oxide synthase (NOS), and monoamine oxidases (MAO-A/B), further amplify mtROS production, particularly at ETC complexes I and III. Elevated oxidative stress exerts detrimental effects, including oxidative damage to lipids, proteins, and DNA. Antioxidant defense mechanisms counterbalance oxidative stress through upregulation of cytoprotective molecules such as glutathione (GSH) and superoxide dismutase 2 (SOD2); genetic impairment of these systems exacerbates oxidative injury in vivo. Succinate signaling modulates catecholamine and acetylcholine pathways via Gαs–cAMP–PKA signaling, leading to Ca2+ release and enhanced mitochondrial activity. HIF-1α-mediated induction of BNIP3 promotes mitophagy as an adaptive response to hypoxia
Paper: Hypoxia, ROS, and HIF Signaling in I/R Injury: Implications and Future Prospects. Manish Kumar Singh, et al. Antioxidants (Basel). 2026 Feb;15(2). PMC12938460, F4
Pathway figure: The interplay between hypoxia, HIFs, and mtROS
